Reaction: a (9Z,12E)-octadecadienoyl-containing glycerolipid + 2 an oxidized b-type cytochrome + 2 H2O = a (9Z)-octadecenoyl-containing glycerolipid + 2 a reduced b-type cytochrome + O2
Not balanced or not checked.
Compounds:
- a (9Z,12E)-octadecadienoyl-containing glycerolipid (MNXM146713; chebi:88241), C18H31O*, charge 0, SMILES [*]C(=O)CCCCCCC/C=C\C/C=C/CCCCC
- an oxidized b-type cytochrome (MNXM726594; metacycM:Cytochromes-B-Oxidized), C34H30FeN4O4*, charge -1, SMILES [*][Fe-]123N4C5=CC6=[N+]1C(=CC1=C(C=C)C(C)=C(C=C7C(C)=C(CCC(=O)[O-])C(=[N+]72)C=C4C(CCC(=O)[O-])=C5C)N13)C(C)=C6C=C
- H2O (WATER; mnx:WATER), H2O, charge 0, SMILES [H]O[H]
- a (9Z)-octadecenoyl-containing glycerolipid (MNXM65474; chebi:88240), C18H33O*, charge 0, SMILES [*]C(=O)CCCCCCC/C=C\CCCCCCCC
- a reduced b-type cytochrome (MNXM726611; metacycM:Cytochromes-B-Reduced), C34H30FeN4O4*, charge -2, SMILES [*][Fe-2]123N4C5=CC6=[N+]1C(=CC1=C(C=C)C(C)=C(C=C7C(C)=C(CCC(=O)[O-])C(=[N+]72)C=C4C(CCC(=O)[O-])=C5C)N13)C(C)=C6C=C
- O2 (MNXM735438; chebi:15379), O2, charge 0, SMILES O=O

The same reaction in each source database:
- MetaCyc: a [glycerolipid]-oleate + dioxygen + 2 a ferrocytochrome b5 + 2 H+ => a [glycerolipid]-(9Z,12E)-octadecadienoate + 2 H2O + 2 a ferricytochrome b5

Names: acyl-lipid (9+3)-(E)-desaturase
EC numbers: 1.14.19.34 (acyl-lipid (9+3)-(E)-desaturase)
Source identifiers: MetaCyc RXN-8392
MetaNetX MNXR122302
